A KEGG ortholog group

Pathways
- MAPK signaling pathway - plant (map04016)
- Plant-pathogen interaction (map04626)

Functional classification
- KEGG Orthology (KO) > Brite Hierarchies > Protein families: metabolism > Protein kinases
- Enzymes > 2. Transferases > 2.7  Transferring phosphorus-containing groups > 2.7.11  Protein-serine/threonine kinases > 2.7.11.25  mitogen-activated protein kinase kinase kinase
- Protein kinases > Serine/threonine kinases: STE group > STE11 family

This ortholog is mitogen-activated protein kinase kinase kinase 1.
KEGG ortholog K13414
Symbol: MEKK1
EC: 2.7.11.25

Genes in model organisms
- Arabidopsis thaliana (thale cress): MEKK1
- Oryza sativa japonica (Japanese rice): 4332325, 4333845

Cross-references
- GO: 0004709

References
- Mitogen-activated protein kinase cascades in plants: a new nomenclature. Trends Plant Sci 7:301-8 (2002) doi:10.1016/S1360-1385(02)02302-6
- Mizoguchi T et al. A gene encoding a mitogen-activated protein kinase kinase kinase is induced simultaneously with genes for a mitogen-activated protein kinase and an S6 ribosomal protein kinase by touch, cold, and water stress in Arabidopsis thaliana. Proc Natl Acad Sci U S A 93:765-9 (1996) PMID:8570631
- Kong Q et al. The MEKK1-MKK1/MKK2-MPK4 kinase cascade negatively regulates immunity mediated by a mitogen-activated protein kinase kinase kinase in Arabidopsis. Plant Cell 24:2225-36 (2012) doi:10.1105/tpc.112.097253
